Curated chemical-gene interactions, Comparative Toxicogenomics Database
Organism: Anopheles gambiae

Interactions in context:
- ACE-1 protein mutant form results in decreased susceptibility to the compound (PMID 25471264)
- PARA protein mutant form promotes the reaction [ACE-1 protein mutant form results in decreased susceptibility to the compound] (PMID 25471264)
- ACE1 gene mutant form results in decreased susceptibility to the compound (PMID 17915512)

Compound: Propoxur (MeSH D001074)
